Organism: Bacillus cereus (strain AH820)

Sub-pathway: L-methionine from L-homocysteine (MetE route)
Step 1 of 1: 5-methyltetrahydropteroyltriglutamate--homocysteine methyltransferase, gene metE (BCAH820_4021), UniProt B7JKY0, EC 2.1.1.14
  5-methyltetrahydropteroyltri-L-glutamate + L-homocysteine = tetrahydropteroyltri-L-glutamate + L-methionine [RHEA:21196]
  Cofactors: Zn(2+)
  Function: Catalyzes the transfer of a methyl group from 5-methyltetrahydrofolate to homocysteine resulting in methionine formation.
  Evidence for the pathway: by sequence model

Sub-pathway: O-acetyl-L-homoserine from L-homoserine
Step 1 of 1: Homoserine O-acetyltransferase, gene metAA (BCAH820_5500), UniProt B7JHN0, EC 2.3.1.31
  L-homoserine + acetyl-CoA = O-acetyl-L-homoserine + CoA [RHEA:13701]
  Location: Cytoplasm
  Function: Transfers an acetyl group from acetyl-CoA to L-homoserine, forming acetyl-L-homoserine.
  Evidence for the pathway: by sequence model

Pathway: L-methionine biosynthesis via de novo pathway (amino-acid biosynthesis) in Bacillus cereus (strain AH820).
